GNB2L1: innate immunity interactions
Curated in InnateDB. Organism: Homo sapiens.

ADRB2 interacts with GNB2L1 (physical association). coimmunoprecipitation, epithelial cell, embryonic kidney cell line, PMID 23798571; affinity chromatography technology, PMID 23798571; affinity chromatography technology, PMID 24561123
Complex of 3 interactors (physical association). anti bait coimmunoprecipitation, B cell, B-lymphoblastoid cell line, PMID 9442085
Complex of 3 interactors (physical association). anti bait coimmunoprecipitation, fibroblast, embryonic kidney cell line, PMID 24323043
Complex of 3 interactors (physical association). anti tag coimmunoprecipitation, fibroblast, embryonic kidney cell line, PMID 24323043
Complex of 3 interactors (physical association). coimmunoprecipitation, kidney, PMID 16382134
Complex of 3 interactors (physical association). pull down, fibroblast, embryonic kidney cell line, PMID 24323043; anti bait coimmunoprecipitation, fibroblast, embryonic kidney cell line, PMID 24323043
Complex of 3 interactors (physical interaction). coimmunoprecipitation, kidney, PMID 16382134
EZH2 interacts with GNB2L1 (physical association). anti bait coimmunoprecipitation, epithelial cell, prostate gland, PMID 24457600; affinity chromatography technology, PMID 24457600
GNB2L1 interacts with CHUK (physical association). anti bait coimmunoprecipitation, fibroblast, embryonic kidney cell line, PMID 24323043
GNB2L1 interacts with CUL2 (physical association). anti bait coimmunoprecipitation, embryonic kidney cell line, PMID 18420585; affinity chromatography technology, PMID 18420585
GNB2L1 interacts with Cish (physical association). anti tag coimmunoprecipitation, embryonic kidney cell line, PMID 18420585
GNB2L1 interacts with MAP3K4 (physical association). coimmunoprecipitation, epithelial cell, embryonic kidney cell line, PMID 18836437
GNB2L1 physically interacts with PIK3CD (physical interaction). coimmunoprecipitation, epithelial cell, prostate cancer cell line, PMID 11801604
IFNAR2 interacts with GNB2L1 (physical association). two hybrid, PMID 11046044; pull down, PMID 11046044; anti bait coimmunoprecipitation, Burkitt lymphoma cell line, PMID 11046044; affinity chromatography technology, PMID 11046044
IGF1R physically interacts with GNB2L1 (physical interaction). anti tag coimmunoprecipitation, kidney, PMID 16382134; gst pull down, PMID 16382134; coimmunoprecipitation, PMID 11884618
INSR physically interacts with GNB2L1 (physical interaction). anti tag coimmunoprecipitation, kidney, PMID 16382134; affinity chromatography technology, PMID 16382134; gst pull down, PMID 16382134
ISG15 interacts with GNB2L1 (physical association). affinity chromatography technology, PMID 16009940; unspecified method, epithelial cell, cervical cancer cell line, PMID 16009940
ITGB1 interacts with GNB2L1 (physical association). pull down, epithelial cell, embryonic kidney cell line, PMID 9442085; affinity chromatography technology, PMID 12435334; affinity chromatography technology, PMID 9442085
ITGB1 interacts with GNB2L1 (physical association). pull down, epithelial cell, embryonic kidney cell line, PMID 9442085; coimmunoprecipitation, PMID 11884618; coimmunoprecipitation, PMID 15611085
ITGB2 interacts with GNB2L1 (physical association). two hybrid, PMID 9442085; affinity chromatography technology, PMID 9442085
ITGB2 physically interacts with GNB2L1 (physical interaction). pull down, PMID 9442085; two hybrid, PMID 9442085
ITGB5 interacts with GNB2L1 (physical association). two hybrid, PMID 9442085
PTPRM physically interacts with GNB2L1 (physical interaction). coimmunoprecipitation, epithelial cell, prostate cancer cell line, PMID 11801604; two hybrid, PMID 11278757
RNF2 interacts with GNB2L1 (physical association). anti bait coimmunoprecipitation, epithelial cell, prostate gland, PMID 24457600; affinity chromatography technology, PMID 24457600
STAT3 physically interacts with GNB2L1 (physical interaction). coimmunoprecipitation, kidney, PMID 16382134; gst pull down, PMID 16382134
SUZ12 interacts with GNB2L1 (physical association). anti bait coimmunoprecipitation, epithelial cell, prostate gland, PMID 24457600; affinity chromatography technology, PMID 24457600
TYK2 interacts with GNB2L1 (physical association). coimmunoprecipitation, kidney, PMID 15240704; two hybrid, PMID 15240704; pull down, PMID 12960323; affinity chromatography technology, PMID 12960323